Regulated entity: RAPGEF4
Type: protein
Organism: Homo sapiens
Identifier: Q8WZA2
Protein name: Rap guanine nucleotide exchange factor 4

Curated causal relations that act on it:
3',5'-cyclic AMP (small molecule) up-regulates the activity of RAPGEF4 by binding.
  Evidence (PMID 24843404; Homo sapiens, pancreatic beta cell): Both GIP and GLP‐1 exert their insulinotropic effects by binding to GIP and GLP‐1 receptors expressed on pancreatic β cells. Incretin‐bound receptors increase intracellular cAMP levels thereby activating protein kinase A (PKA)65 and exchange protein activated by cAMP2 (EPAC2)/cAMP‐guanine nucleotide exchange factor (GEF) II